LRRC37A4P (Homo sapiens): relations recorded in Comparative Toxicogenomics Database
Pathway Commons computed the links between genes from records about chemicals. Many just mean that two genes share a chemical or a treatment in the cited papers.

LRRC37A4P has its expression controlled by NOG [PMID 27188386].
LRRC37A4P is affected by Lactic Acid [PMID 30851411]; N,N-diethyl-m-toluamide [PMID 28991164]; acrylamide [PMID 32763439]; benzo[a]pyrene diol epoxide I [PMID 26238291]; copper(II) sulfate [PMID 19549813]; dorsomorphin [PMID 27188386]; fipronil [PMID 28991164]; sunitinib [PMID 31533062]; valproic acid [PMID 23179753, 26272509, 27188386, 28001369]; vorinostat [PMID 27188386].